Ortholog: ATP-binding cassette, subfamily B, bacterial RtxB
KEGG ortholog K12530
Symbol: rtxB, fitA

Pathways
- Two-component system (map02020)

Functional classification
- KEGG Orthology (KO) > Brite Hierarchies > Protein families: signaling and cellular processes > Transporters
- KEGG Orthology (KO) > Brite Hierarchies > Protein families: signaling and cellular processes > Secretion system
- Transporters > ABC transporters, eukaryotic type > ABCB (MDR/TAP) subfamily > ABCB-BAC subgroup
- Secretion system > Type I secretion system > RTX toxin transporter

Cross-references
- COG: COG2274
- TC: 3.A.1.109

References
- Boardman BK and Satchell KJ. Vibrio cholerae strains with mutations in an atypical type I secretion system accumulate RTX toxin intracellularly. J Bacteriol 186:8137-43 (2004) doi:10.1128/JB.186.23.8137-8143.2004
